Association Between Sarcopenia and Diabetes: From Pathophysiology Mechanism to Therapeutic Strategy
The Association Between Sarcopenia and Diabetes: From Pathophysiology Mechanism to Therapeutic Strategy. Huiling Chen, et al. Diabetes Metab Syndr Obes. 2023;16:1541-1554. PMC10239259, F2

The possible mechanism of diabetes and sarcopenia. In diabetes, insulin resistance inhibits protein synthesis pathways leading to decreased muscle mass. The increase of inflammatory cytokines, ROS, Myostatin and Calpain related to diabetes will not only inhibit the protein synthesis pathway, but also increase the protein catabolism pathway, thereby causing further decline in muscle mass. Hyperglycemia causes decrease of WWP1, which leads to increase of KLF15, which further aggravates the protein catabolic pathway and leads to muscle atrophy.

Text mining of the figure suggests these Homo sapiens genes: IRS1, MTOR, SAMD3, WWP1, KLF15
